Text mining of the figure suggests these Homo sapiens genes: KEAP1, GCLC, GCLM, CAT, TBK1

Caption: Proposed mechanism of Nrf2/SIKE-mediated hepatic injury induced by long-term PM2.5exposure. After PM2.5 long-term challenge, down-regulated activation of Nrf2 repressed SIKE expression, contributing to oxidative stress and inflammatory response through reducing anti-oxidants and facilitating TBK1/NF-κB signaling. These effects led to hepatic injury consequently. However, Juglanin treatment showed protective effects against PM2.5-induced liver injury by improving Nrf2/SIKE signaling pathway.
Paper: Nrf2 mitigates prolonged PM2.5 exposure-triggered liver inflammation by positively regulating SIKE activity: Protection by Juglanin. Chenxu Ge, et al. Redox Biol. 2020 Sep;36:101645. PMC7387847, F10
Pathway figure: Nrf2/SIKE-mediated hepatic injury induced by long-term PM2.5exposure
